trans-10,cis-12-conjugated linoleic acid
organism not stated, Comparative Toxicogenomics Database, MeSH C496197

Interactions in context:
- Linoleic Acid inhibits the reaction [trans-10,cis-12-conjugated linoleic acid inhibits the reaction [[Ascorbic Acid co-treated with Copper analog co-treated with Calcium analog] results in decreased activity of PON1]] (PMID 12934671)
- trans-10,cis-12-conjugated linoleic acid inhibits the reaction [[Ascorbic Acid co-treated with Copper analog co-treated with Calcium analog] results in decreased activity of PON1] (PMID 12934671)
- trans-10,cis-12-conjugated linoleic acid inhibits the reaction [cumene hydroperoxide results in increased oxidation of and results in decreased activity of PON1] (PMID 12934671)
- trans-10,cis-12-conjugated linoleic acid inhibits the reaction [Hydrogen Peroxide results in increased oxidation of and results in decreased activity of PON1] (PMID 12934671)
- trans-10,cis-12-conjugated linoleic acid inhibits the reaction [Hydroxymercuribenzoates results in decreased activity of PON1] (PMID 12934671)
